GKN1 (Homo sapiens): relations recorded in Comparative Toxicogenomics Database
Pathway Commons computed the links between genes from records about chemicals. Many just mean that two genes share a chemical or a treatment in the cited papers.

GKN1 has its state changed by ABCC1 [PMID 12018890, 23052202, 26598702]; AQP9 [PMID 15336539, 16968895, 19100828, 23563754, 25953102, 26598702]; CSF3 [PMID 22940758, 26598702]; SLC2A1 [PMID 17064664, 26598702].
GKN1 is affected by Arsenic Trioxide [PMID 26598702]; N(alpha)-methyl-L-tryptophan [PMID 31054353]; acetylsalicylic acid [PMID 19145733]; aldehyde [PMID 25014914]; bisphenol A [PMID 31601247]; butanal [PMID 26079696]; cadmium atom [PMID 35301059, 37325564]; cisplatin [PMID 27392435]; fulvestrant [PMID 31601247]; pentanal [PMID 26079696]; propanal [PMID 26079696]; silicon dioxide [PMID 25895662]; sodium arsenite [PMID 34032870].